Relations of Homo sapiens WBP11 in Comparative Toxicogenomics Database, through Pathway Commons
Gene-to-gene relations here were derived automatically, often by joining two papers through a shared chemical. They need not mean that one gene acts on the other.

WBP11 has its expression controlled by INS [PMID 28628672].
WBP11 is affected by 3-isobutyl-1-methyl-7H-xanthine [PMID 28628672]; 4,4'-sulfonyldiphenol [PMID 31945527]; Aflatoxin B2 alpha [PMID 30157460]; CGP 52608 [PMID 28238834]; Delta(9)-tetrahydrocannabinol [PMID 29691375]; FR900359 [PMID 37730182]; N(alpha)-methyl-L-tryptophan [PMID 31054353]; aflatoxin B1 [PMID 27153756]; benzo[a]pyrene [PMID 27901495]; benzo[e]pyrene [PMID 30157460]; bisphenol A [PMID 37567409]; bisphenol F [PMID 28628672]; cadmium atom [PMID 35301059]; cisplatin [PMID 27594783]; copper(II) sulfate [PMID 19549813]; coumarin [PMID 35688186]; dexamethasone [PMID 28628672]; dicrotophos [PMID 28302478]; indometacin [PMID 28628672]; ivermectin [PMID 32959892]; methapyrilene [PMID 30157460]; ribonucleotide; tert-butyl hydroperoxide [PMID 15336504].
WBP11 is in a complex with RORA.